MIR421 (Homo sapiens): relations recorded in Comparative Toxicogenomics Database
Pathway Commons computed the links between genes from records about chemicals. Many just mean that two genes share a chemical or a treatment in the cited papers.

MIR421 has its expression controlled by CYP2A13 [PMID 26084420].
MIR421 is affected by Lactic Acid [PMID 30851411]; aflatoxin B1 [PMID 26084420]; amphotericin B [PMID 28534445]; biphenyl-4-amine [PMID 24857880]; ethanol [PMID 28545106]; hydrogen peroxide [PMID 26339600]; mancozeb [PMID 33396126]; sodium arsenite [PMID 29207610, 34032870].